Butanoate metabolism in Marinobacter nauticus (strain ATCC 700491 / DSM 11845 / VT8) (Marinobacter aquaeolei)

Class: Lipid metabolism

Member: D-(-)-3-hydroxybutyrate oligomer hydrolase, gene Maqu_0083, UniProt A1TWS1, EC 3.1.1.22
  (3R)-hydroxybutanoate dimer + H2O = 2 (R)-3-hydroxybutanoate + H(+) [RHEA:10172]
  Location: Secreted
  Function: Participates in the degradation of poly-3-hydroxybutyrate (PHB). It works downstream of poly(3-hydroxybutyrate) depolymerase, hydrolyzing D(-)-3-hydroxybutyrate oligomers of various length (3HB-oligomers) into 3HB-monomers.
  Evidence for the pathway: by sequence model
